Coagulation factor Xa (Coagulation factor X, F10, UniProt P00742)

Organism: Homo sapiens
EC: 3.4.21.6

Reactions it takes part in:
Coagulation factor X => Coagulation factor Xa; catalysed by Tenase complex, Tissue factor:Coagulation factor VIIa
Coagulation factor Xa + Coagulation factor V => Prothrombinase complex

Function:
Factor Xa is a vitamin K-dependent glycoprotein that converts prothrombin to thrombin in the presence of factor Va, calcium and phospholipid during blood clotting